A human signalling or metabolic network element (an asterisk marks a variant)

Definition:
(IFNA,IFNB1) -> (IFNAR1+IFNAR2) -> (JAK1,TYK2) -> (STAT1+STAT2+IRF9) => (IRF7,EIF2AK2)

Steps:
1. (IFNA,IFNB1) (IFNA1, IFNA2, IFNA4, IFNA5, IFNA6, IFNA7, IFNA8, IFNA10, IFNA13, IFNA14, IFNA16, IFNA17, IFNA21, IFNB1) activates (IFNAR1+IFNAR2).
2. (IFNAR1+IFNAR2) activates (JAK1,TYK2).
3. (JAK1,TYK2) activates (STAT1+STAT2+IRF9).
4. (STAT1+STAT2+IRF9) induces expression of (IRF7,EIF2AK2).

Genes:
IFNA1; interferon alpha 1 (GeneID 3439)
IFNA2; interferon alpha 2 (GeneID 3440)
IFNA4; interferon alpha 4 (GeneID 3441)
IFNA5; interferon alpha 5 (GeneID 3442)
IFNA6; interferon alpha 6 (GeneID 3443)
IFNA7; interferon alpha 7 (GeneID 3444)
IFNA8; interferon alpha 8 (GeneID 3445)
IFNA10; interferon alpha 10 (GeneID 3446)
IFNA13; interferon alpha 13 (GeneID 3447)
IFNA14; interferon alpha 14 (GeneID 3448)
IFNA16; interferon alpha 16 (GeneID 3449)
IFNA17; interferon alpha 17 (GeneID 3451)
IFNA21; interferon alpha 21 (GeneID 3452)
IFNB1; interferon beta 1 (GeneID 3456)
IFNAR1; interferon alpha and beta receptor subunit 1 (GeneID 3454)
IFNAR2; interferon alpha and beta receptor subunit 2 (GeneID 3455)
JAK1; Janus kinase 1 (GeneID 3716)
TYK2; tyrosine kinase 2 (GeneID 7297)
STAT1; signal transducer and activator of transcription 1 (GeneID 6772)
STAT2; signal transducer and activator of transcription 2 (GeneID 6773)
IRF9; interferon regulatory factor 9 (GeneID 10379)
IRF7; interferon regulatory factor 7 (GeneID 3665)
EIF2AK2; eukaryotic translation initiation factor 2 alpha kinase 2 (GeneID 5610)

This network is Type I IFN signaling pathway.
KEGG network element N00150, Homo sapiens
Type: Reference

Network maps:
TLR signaling (nt06517)
Hepatocellular carcinoma (nt06263)
IFN signaling (cancer) (nt06222)
Hepatitis B virus (HBV) (nt06162)
Hepatitis C virus (HCV) (nt06163)
SARS coronavirus 2 (SARS-CoV-2) (nt06171)
Influenza A virus (IAV) (nt06170)
Measles virus (MV) (nt06169)
Herpes simplex virus 1 (HSV-1) (nt06168)
Kaposi sarcoma-associated herpesvirus (KSHV) (nt06164)
Epstein-Barr virus (EBV) (nt06165)
Human papillomavirus (HPV) (nt06166)

Pathways:
Toll-like receptor signaling pathway (hsa04620)

References:
Boo KH and Yang JS. Intrinsic cellular defenses against virus infection by antiviral type I interferon. Yonsei Med J 51:9-17 (2010) PMID:20046508
Ivashkiv LB and Donlin LT. Regulation of type I interferon responses. Nat Rev Immunol 14:36-49 (2014) PMID:24362405
Anders HJ et al. Interferon-alpha and -beta in kidney inflammation. Kidney Int 77:848-54 (2010) PMID:20237459
